Pathway figure: Warburg effect in melanoma cells caused by BRAFV600E mutation leading to constitutive activation of MAPK pathway
Paper: Metabolic Plasticity of Melanoma Cells and Their Crosstalk With Tumor Microenvironment. Angelica Avagliano, et al. Front Oncol. 2020;10:722. PMC7256186, F1
Possible Homo sapiens genes, matched automatically to the figure's text: MYC, MITF, PGK1, ENO1, HK2

Caption: Warburg effect in melanoma cells caused by BRAFV600E mutation leading to constitutive activation of MAPK pathway. Arrows indicate activation and T-bars show inhibition. Dotted red arrows, also indicated by a “red X,” symbolize inactive pathways, while solid T-bars and arrows indicate active signaling during Warburg effect.
